Pathway figure: Central C metabolic network of Brucella (adapted from )
Paper: The Fast-Growing Brucella suis Biovar 5 Depends on Phosphoenolpyruvate Carboxykinase and Pyruvate Phosphate Dikinase but Not on Fbp and GlpX Fructose-1,6-Bisphosphatases or Isocitrate Lyase for Full Virulence in Laboratory Models. Amaia Zúñiga-Ripa, et al. Front Microbiol. 2018;9:641. PMC5896264, F1
Automatic matches of the figure's words to Homo sapiens gene names (unchecked): TKT, RPE, EDA, GAPDH, CIT, MAL

Caption: Central C metabolic network of Brucella (adapted from ). The metabolic network includes complete pentoses phosphate, Entner–Doudoroff and gluconeogenesis pathways, as well as a complete tricarboxylic acid cycle including a glyoxylate shunt. The Embden–Meyerohof–Parnas pathway is interrupted due to the lack of phosphofructokinase (Pfk). Black dashed arrows and italics indicate steps for which no putative genes can be identified in Brucella Gray arrows and gray font indicate peripheral pathways. Metabolites: 1,3,bPG, 1,3-bisphosphoglycerate; KDPG, 2-keto-3- deoxy-phosphogluconate; 2PG, 2-phosphoglycerate; 3PG, 3-phosphoglycerate; 6PGL, 6-P-gluconolactone; 6PG, 6-phosphogluconate; AcCoA, acetyl-coenzyme A; AKG, alpha-ketoglutarate; CIT, citrate; ICIT, isocitrate; DHAP, dihydroxyacetone-phosphate; E4P, erythrose-4-phosphate; F1,6bP, fructose-1,6-bisphosphate; F6P, fructose-6-phosphate; FUM, fumarate; G6P, glucose-6-P; GAP, glyceraldehyde-3-phosphate; G3P, glycerol-3-phosphate; GLX, glyoxylate; MAL, malate; OAA, oxaloacetate; PEP, phosphoenolpyruvate; PYR, pyruvate; R5P, ribose-5-P; RIB5P, ribulose-5-P; S7P, sedoheptulose-7-P; SUC, succinate; SucCoA, succinyl-coenzyme A; X5P, xylulose-5-P. Enzymes: Edd, 6-phospho-D-gluconate dehydratase; Gnd, 6-phosphogluconate dehydrogenase; Pgl, 6-phosphogluconolactonase; Acs, acetyl-coenzyme A synthetase; Acn, aconitate hydratase; Akgdh, alpha-ketoglutarate dehydrogenase; GltA, citrate synthase; eno, enolase; Fbp, GlpX, fructose-1,6-bisphosphatase; Fba, fructose bisphosphate aldolase; Fum, fumarase; Zwf, glucose-6-phosphate dehydrogenase; Pgi, glucose-6-phosphate isomerase; Gdh, glutamate dehydrogenase; Gapdh, glyceraldehyde-3-phosphate dehydrogenase; GlpD, glycerol-3-phosphate dehydrogenase; GlpK, glycerol kinase; Idh, isocitrate dehydrogenase; AceA, isocitrate lyase; Eda, 2-dehydro-3-deoxy-phosphogluconate aldolase; Ldh, lactate dehydrogenase; Mdh, malate dehydrogenase; AceB, malate synthase; Mae, malic enzyme; PckA, phosphoenolpyruvate carboxykinase; Ppc, phosphoenolpyruvate carboxylase; Pps, phosphoenolpyruvate synthase; Pfk, phosphofructokinase; Pgk, phosphoglycerate kinase; Gpm, phosphoglycerate mutase; Oad, pyruvate carboxykinase; Pyc, pyruvate carboxylase; Pdh, pyruvate dehydrogenase; Pyk, pyruvate kinase; PpdK, pyruvate phosphate dikinase; Rpi, ribose-5-phosphate isomerase; Rpe, ribulose-5-phosphate-3-epimerase; Sdh, succinate dehydrogenase; Stk, succinyl-coenzyme A synthethase; Tal, transaldolase; Tkt, transketolase; Tpi, triose phosphate isomerase.
